di-trans,poly-cis-undecaprenyl phosphate biosynthesis

Organisms with evidence: Escherichia coli str. K-12 substr. MG1655
Source: MetaCyc

Identifier: PWY-5785
Synonyms: di-trans; poly-cis-undecaprenyl phosphate biosynthesis
Pathway class: Lipid Anchor Biosynthesis; Polyprenyl Biosynthesis
Part of: polyisoprenoid biosynthesis (E. coli)
Linked pathways: di-trans,octa-cis-undecaprenyl phosphate -> enterobacterial common antigen biosynthesis; (2E,6E)-farnesyl diphosphate -> trans, trans-farnesyl diphosphate biosynthesis
Expected taxonomic range: Bacteria

Steps:
1. (2E,6E)-farnesyl diphosphate + 8 isopentenyl diphosphate => di-trans,octa-cis-undecaprenyl diphosphate + 8 diphosphate (EC 2.5.1.31; RXN-8999)
   enzyme: ditrans,polycis-undecaprenyl-diphosphate synthase [(2E,6E)-farnesyl-diphosphate specific] [Escherichia coli], encoded by uppS (b0174); cofactors: Mg2+; located in cytosol
2. di-trans,octa-cis-undecaprenyl diphosphate + H2O => H+ + di-trans,octa-cis-undecaprenyl phosphate + phosphate (EC 3.6.1.27; UNDECAPRENYL-DIPHOSPHATASE-RXN)
   enzyme: undecaprenyl pyrophosphate phosphatase [Escherichia coli], encoded by pgpB (b1278); located in inner membrane (sensu Gram-negative Bacteria), outer membrane (sensu Gram-negative Bacteria)
   enzyme: undecaprenyl pyrophosphate phosphatase [Escherichia coli], encoded by bacA (b3057), ybjG (b0841); located in inner membrane (sensu Gram-negative Bacteria)

Genes (4): uppS, pgpB, bacA, ybjG
